# dTDP-4-amino-4,6-dideoxy-5-C-methyl-D-allose
KEGG compound C11461

## Properties
Formula: C17H29N3O14P2
Exact mass: 561.1125
Mol weight: 561.37

## Reactions
dTDP-4-oxo-5-C-methyl-L-rhamnose <=> dTDP-4-amino-4,6-dideoxy-5-C-methyl-D-allose (R11464)
dTDP-4-amino-4,6-dideoxy-5-C-methyl-D-allose <=> dTDP-4-dimethylamino-4,6-dideoxy-5-C-methyl-D-allose (R11465, EC 2.1.1.-)

## Pathways
Polyketide sugar unit biosynthesis (map00523)
Biosynthesis of secondary metabolites (map01110)

## Cross-references
PubChem: 13632
NIKKAJI: J2.774.603I
